# PTGES, prostaglandin E synthase (Macaca mulatta)

Lipid-related gene in the LIPID MAPS Proteome Database (LMP014728). Gene ID 716657. UniProt G7NFJ9.

Alternate names: prostaglandin E synthase;
Map Location: chromosome:15
KEGG pathways: Arachidonic acid metabolism; Metabolic pathways
GO function: glutathione binding (IEA); prostaglandin-E synthase activity (IEA)
GO process: negative regulation of cell proliferation (IEA); prostaglandin biosynthetic process (IEA)
GO component: cytoplasm (IEA); integral component of membrane (IEA); nuclear envelope lumen (IEA)
Domains: Membrane associated eicosanoid/glutathione metabolism-like domain; Membrane-associated, eicosanoid/glutathione metabolism (MAPEG) protein